Reaction scheme for the synthesis of cis‐(+)‐12‐OPDA (4)
From a Biosynthetic Pathway toward a Biocatalytic Process and Chemocatalytic Modifications: Three‐Step Enzymatic Cascade to the Plant Metabolite cis‐(+)‐12‐OPDA and Metathesis‐Derived Products. Jana Löwe, et al. Adv Sci (Weinh). 2020 Jul;7(13):1902973. PMC7341106, F2
